Organism: Clostridium botulinum (strain Hall / ATCC 3502 / NCTC 13319 / Type A)

Sub-pathway: S-adenosylmethioninamine from S-adenosyl-L-methionine
Step 1 of 1: S-adenosylmethionine decarboxylase proenzyme, gene speH (CBO3363), UniProt A5I788, EC 4.1.1.50
  S-adenosyl-L-methionine + H(+) = S-adenosyl 3-(methylsulfanyl)propylamine + CO2 [RHEA:15981]
  Cofactors: pyruvate
  Function: Catalyzes the decarboxylation of S-adenosylmethionine to S-adenosylmethioninamine (dcAdoMet), the propylamine donor required for the synthesis of the polyamines spermine and spermidine from the diamine putrescine.
  Evidence for the pathway: by sequence model

Pathway: S-adenosylmethioninamine biosynthesis (amine and polyamine biosynthesis) in Clostridium botulinum (strain Hall / ATCC 3502 / NCTC 13319 / Type A).
